MTMR12: pathway-derived functional interactions
Reactome functional interaction network. Organism: Homo sapiens.

MTMR12 is functionally linked, without direction, to [same complex, shared input] MTM1, MTMR2.